S-adenosyl-L-methionine biosynthesis in Thermobifida fusca (strain YX)

Class: Amino-acid biosynthesis

Sub-pathway: S-adenosyl-L-methionine from L-methionine
Step 1 of 1: S-adenosylmethionine synthase, gene metK (Tfu_1065), UniProt Q47R14, EC 2.5.1.6
  L-methionine + ATP + H2O = S-adenosyl-L-methionine + phosphate + diphosphate [RHEA:21080]
  Cofactors: Mg(2+), K(+)
  Location: Cytoplasm
  Evidence for the pathway: by sequence model
